Type: protein
Organism: Homo sapiens

Curated causal relations that act on it:
NfKb-p65/p50 (complex: NFKB1, RELA) increases the expression of [this protein] by transcriptional regulation (indirect).
  Evidence (PMID 12480693; Homo sapiens): The nuclear factor kappa B (NF-kappa B) subunits p50 and p65 bind to the kappa B box and p65 transactivates beta(2)m.

RELA (Transcription factor p65) increases the expression of [this protein] by transcriptional regulation (indirect).
  Evidence (PMID 12480693; Homo sapiens): The nuclear factor kappa B (NF-kappa B) subunits p50 and p65 bind to the kappa B box and p65 transactivates beta(2)m.

USF1 (Upstream stimulatory factor 1) increases the expression of [this protein] by transcriptional regulation (indirect).
  Evidence (PMID 12480693; Homo sapiens): Here we show that upstream stimulatory factor 1 (USF1) and USF2 bind to the E box and regulate beta(2)m transactivation.

USF2 (Upstream stimulatory factor 2) increases the expression of [this protein] by transcriptional regulation (indirect).
  Evidence (PMID 12480693; Homo sapiens): Here we show that upstream stimulatory factor 1 (USF1) and USF2 bind to the E box and regulate beta(2)m transactivation.

Regulated entity: B2M
Identifier: P61769
Protein name: Beta-2-microglobulin